Organism: Chlorobium chlorochromatii (strain CaD3)

Sub-pathway: isopentenyl diphosphate from 1-deoxy-D-xylulose 5-phosphate
Step 1 of 6: 1-deoxy-D-xylulose 5-phosphate reductoisomerase, gene dxr (Cag_0008), UniProt Q3AUE4, EC 1.1.1.267
  1-deoxy-D-xylulose 5-phosphate + NADPH + H(+) => 2-C-methyl-D-erythritol 4-phosphate + NADP(+) [RHEA:13717]
  Cofactors: Mg(2+), Mn(2+)
  Evidence for the pathway: by sequence model
Step 2 of 6: 2-C-methyl-D-erythritol 4-phosphate cytidylyltransferase, gene ispD (Cag_0929), UniProt Q3AS33, EC 2.7.7.60
  2-C-methyl-D-erythritol 4-phosphate + CTP + H(+) = 4-CDP-2-C-methyl-D-erythritol + diphosphate [RHEA:13429]
  Function: Catalyzes the formation of 4-diphosphocytidyl-2-C-methyl-D-erythritol from CTP and 2-C-methyl-D-erythritol 4-phosphate (MEP).
  Evidence for the pathway: by sequence model
Step 3 of 6: 4-diphosphocytidyl-2-C-methyl-D-erythritol kinase, gene ispE (Cag_1333), UniProt Q3AQY2, EC 2.7.1.148
  4-CDP-2-C-methyl-D-erythritol + ATP = 4-CDP-2-C-methyl-D-erythritol 2-phosphate + ADP + H(+) [RHEA:18437]
  Evidence for the pathway: by sequence model
Step 4 of 6: 2-C-methyl-D-erythritol 2,4-cyclodiphosphate synthase, gene ispF (Cag_1782), UniProt Q3APP2, EC 4.6.1.12
  4-CDP-2-C-methyl-D-erythritol 2-phosphate = 2-C-methyl-D-erythritol 2,4-cyclic diphosphate + CMP [RHEA:23864]
  Cofactors: a divalent metal cation
  Function: Involved in the biosynthesis of isopentenyl diphosphate (IPP) and dimethylallyl diphosphate (DMAPP), two major building blocks of isoprenoid compounds. Catalyzes the conversion of 4-diphosphocytidyl-2-C-methyl-D-erythritol 2-phosphate (CDP-ME2P) to 2-C-methyl-D-erythritol 2,4-cyclodiphosphate (ME-CPP) with a corresponding release of cytidine 5-monophosphate (CMP).
  Evidence for the pathway: by sequence model
Step 6 of 6: 4-hydroxy-3-methylbut-2-enyl diphosphate reductase, gene ispH (Cag_0579), UniProt Q3AT23, EC 1.17.7.4
  isopentenyl diphosphate + 2 oxidized [2Fe-2S]-[ferredoxin] + H2O = (2E)-4-hydroxy-3-methylbut-2-enyl diphosphate + 2 reduced [2Fe-2S]-[ferredoxin] + 2 H(+) [RHEA:24488]
  dimethylallyl diphosphate + 2 oxidized [2Fe-2S]-[ferredoxin] + H2O = (2E)-4-hydroxy-3-methylbut-2-enyl diphosphate + 2 reduced [2Fe-2S]-[ferredoxin] + 2 H(+) [RHEA:24825]
  Cofactors: [4Fe-4S] cluster
  Evidence for the pathway: by sequence model

Pathway: isopentenyl diphosphate biosynthesis via DXP pathway (isoprenoid biosynthesis) in Chlorobium chlorochromatii (strain CaD3).
